Curated chemical-gene interactions, Comparative Toxicogenomics Database
Organism: Mus musculus

Effects on cell and tissue processes:
- the compound inhibits the reaction [INS protein results in increased positive regulation of protein import into nucleus], in Liver, Cell Line, Tumor (PMID 29416063)
- the compound inhibits the reaction [[INS protein results in increased positive regulation of protein import into nucleus] which affects the localization of AHR protein], in Liver, Cell Line, Tumor (PMID 29416063)

Compound: 1-(6-hydroxymethylinositol)-2-O-methyl-3-O-octadecyl-sn-glycerocarbonate (MeSH C577331)
